Transport systems of one family in the Transporter Classification Database (Putative transport proteins).

Protein FAM57A isoform X2 of 257 aas and 7 TMSs.
  Example: FAM57A protein of Piliocolobus tephrosceles
  Protein: XP_023049126.1 - protein FAM57A isoform X2 - Piliocolobus tephrosceles - 7 TMS

Protein FAM57A isoform 1 of 257 aas and 7 TMSs.
  Example: FAM57A protein of Homo sapiens
  Protein: NP_079068.1 - protein FAM57A isoform 1 - Homo sapiens - 7 TMS

Uncharacterized protein of 323 aas and 6 or 7 TMSs.
  Example: UP of Glonium stellatum
  Protein: OCL09642.1 - hypothetical protein AOQ84DRAFT_388040 - Glonium stellatum - 6 TMS

Uncharacterized protein of 299 aas and 6 or 7 TMSs.
  Example: UP of Coccomyxa subellipsoidea
  Protein: XP_005649569.1 - hypothetical protein COCSUDRAFT_65066 - Coccomyxa subellipsoidea C-169 - 5 TMS

Uncharacterized protein of 287 aas and 6 or 7 TMSs.
  Example: UP of Galdieria sulphuraria
  Protein: XP_005709128.1 - hypothetical protein Gasu_03760 - Galdieria sulphuraria - 6 TMS

Transmembrane protein 56-B of 256 aas and 6 or 7 TM
  Example: TMEM56-A of Oryzias latipes
  Protein: XP_004081268.1 - transmembrane protein 56-B - Oryzias latipes - 6 TMS

Transmembrane protein 56-like isoform X1of 271 aas and 6 TMSs.
  Example: TMEM56 of Brassica napus
  Protein: XP_013718490 - XP_013718490.1 transmembrane protein 56-like isoform X1 - Brassica napus - 6 TMS

Protein CLN8 of 285 aas and 7 TM
  Example: CLN8 of Columba livia
  Protein: XP_005506857.2 - protein CLN8 - Columba livia - 7 TMS

Calfacilitin isoform X2 of 248 aas and 6 TM
  Example: Calfacilitin of Lingula anatina
  Protein: XP_013419644.1 - calfacilitin isoform X2 - Lingula anatina - 6 TMS

Transmembrane protein 136-like isoform X2 of 244 aas and 6 TM
  Example: 136 of Acanthaster planci
  Protein: XP_022086083.1 - transmembrane protein 136-like isoform X2 - Acanthaster planci - 6 TMS

Transmembrane protein 56 of 254 aas and 6 or 7 TMSs.
  Example: TMEM56 of Stylonychia lemnae
  Protein: CDW86390.1 - transmembrane protein 56 - Stylonychia lemnae - 5 TMS

Transmembrane protein 136-like isoform X2 of 221 aas and 7 TMSs. It has TRAM, LAG1 and CLN8 (TLC) lipid-sensing domains.
  Example: TMEM136 of Durio zibethinus
  Protein: XP_022769062.1 - transmembrane protein 136-like isoform X2 - Durio zibethinus - 5 TMS

TLC domain-containing protein 2 of 244 aas and 5 TM
  Example: TLC domain protein of Apteryx rowi
  Protein: XP_025911113.1 - LOW QUALITY PROTEIN: TLC domain-containing protein 2 - Apteryx rowi - 4 TMS

Uncharacterized TRAM/LAG1/CLN8-like domain-containing proteinof 672 aas and ~14 TMSs. This protein contains an internal repeat where TMSs 1 - 6 resemble TMSs 7-12.
  Example: UP of Artemisia annua
  Protein: PWA70598.1 - TRAM/LAG1/CLN8-like domain-containing protein - Artemisia annua - 12 TMS

Uncharacterizxed protein of 435 aas and 7 TMSs
  Example: UP of Toxoplasma gondii
  Protein: XP_002366875.1 - hypothetical protein TGME49_243760 - Toxoplasma gondii ME49 - 7 TMS

Uncharacterized protein of 269 aas and 6 TMSs.
  Example: UP of Paramecium tetraurelia
  Protein: XP_001441852.1 - hypothetical protein (macronuclear) - Paramecium tetraurelia strain d4-2 - 6 TMS

Transmembrane protein 56-like C of 167 aas and 6 TMSs
  Example: TMEM67 of Hondaea fermentalgiana
  Protein: GBG25729.1 - Transmembrane protein 56-like C - Hondaea fermentalgiana - 6 TMS

Uncharacterized protein of 381 aas and 7 TMSs in a 1 + 6 arrangement with a 150 aa hydrophilic domain between TMSs 1 and 2.
  Example: UP of Chlamydomonas reinhardtii
  Protein: XP_001703000.1 - predicted protein - Chlamydomonas reinhardtii - 7 TMS

Ceramide synthase 6 isoform X1 of 381 aas and 7 TMSs.
  Example: Ceremide synthase of Lingula anatina
  Protein: XP_013382240.1 - ceramide synthase 6 isoform X1 - Lingula anatina - 5 TMS

Ceramide synthase 1 of 274 aas and 6 TM
  Example: Ceramide synthase of Amphiprion ocellaris
  Protein: XP_023130207.1 - ceramide synthase 1 - Amphiprion ocellaris - 6 TMS

LAG1 longevity assurance protein of 355 aas and 6 TMSs.
  Example: LAG1 of Oxytricha trifallax
  Protein: EJY79312.1 - LAG1 longevity assurance (macronuclear) - Oxytricha trifallax - 6 TMS

Uncharacterized protein of 1573 aas and 6 C-terminal TMSs.
  Example: UP of Albugo candida
  Protein: CCI10270.1 - unnamed protein product - Albugo candida - 4 TMS

Uncharacterized TLC domain-containing protein 2 of 260 aas and 6 TMSs.
  Example: UP of Crassostrea gigas
  Protein: XP_011413352.1 - PREDICTED: TLC domain-containing protein 2 - Crassostrea gigas - 6 TMS

Uncharacterized protein of 382 aas and 6 TMSs.
  Example: UP of Dictyostelium purpureum
  Protein: XP_003294387.1 - hypothetical protein DICPUDRAFT_159376 - Dictyostelium purpureum - 6 TMS

Uncharacterized protein of 317 aas and ~ 7 TMSs.
  Example: UP of Thalassiosira oceanica
  Protein: EJK43939.1 - hypothetical protein THAOC_37567 - Thalassiosira oceanica - 5 TMS

Uncharacterized protein of 276 aas and 6 TMSs.
  Example: UP of Oxytricha trifallax
  Protein: EJY66856.1 - hypothetical protein OXYTRI_12852 (macronuclear) - Oxytricha trifallax - 6 TMS

Uncharacterized protein of 175 aas and 7 TMSs.
  Example: UP of Chondrus crispus (Carrageen Irish moss) (Polymorpha crispa)
  Protein: CHC_T00007108001 (R7QSB7) - Uncharacterized protein - Chondrus crispus (Carrageen Irish moss) - 4 TMS

Uncharacterized protein of 315 aas and 6 TMSs.
  Example: UP of Emiliania huxleyi
  Protein: XP_005770408.1 - hypothetical protein EMIHUDRAFT_447899 - Emiliania huxleyi CCMP1516 - 6 TMS

Sphingosine N-acyltransferase lac1of 452 aas and 6 TMSs.
  Example: N-acyltransferase of Leucoagaricus sp. SymC.cos
  Protein: KXN86439.1 - Sphingosine N-acyltransferase lac1 - Leucoagaricus sp. SymC.cos - 6 TMS

Uncharacterized protein of 278 aas and 6 TMSs
  Example: UP of Caenorhabditis elegans
  Protein: Y48G8AL.13 (Q9BL09) - Uncharacterized protein - Caenorhabditis elegans - 5 TMS

Sphingosine N-acyltransferase, lac1, of 475 aas and 7 TMSs in a 6 + 1 TMS arrangement. It may also be a sugar transporter, Lac1, in the ER. It is essential for cellulase production and biomass formation by affecting protein processing in the ER (particularly protein glycosylation) and lipid biosynthesis. The effect of LAC1 on cellulase production seems to be post-transcriptional at a late stage of cellulase production, independent on the well-known cellulase regulation mediated by CRT1 and XYR1 (Wang et al. 2022).
  Example: Lac1 of Trichoderma parareesei
  Protein: OTA00675.1 - sphingosine N-acyltransferase lac1 - Trichoderma parareesei - 6 TMS

TRAM1 of 374 aas and 6 - 8 TMSs, possibly in a 3 + 3 TMS arrangement. The translocating chain-associated membrane protein (TRAM1) was proposed to support transport of a subset of protein precursors, but this may not be true (Klein et al. 2020). TRAM1 depletion did not affect calcium leakage from the ER. TRAM1 does not appear to affect the open probability of the Sec61-channel and may rather play a supportive role in protein transport, such as making the phospholipid bilayer conducive in the vicinity of the lateral gate of the Sec61-channel (Klein et al. 2020).
  Example: TRAM1 of Homo sapiens
  Protein: TRAM1 (Q15629) - Translocating chain-associated membrane protein 1 - Homo sapiens (Human) - 8 TMS - Endoplasmic reticulum membrane / Multi-pass membrane protein

Uncharacterized protein of 172 aas and 3 TMSs
  Example: UP of Brugia timori
  Protein: VDO17186.1 - unnamed protein product - Brugia timori - 3 TMS

TRAML1 of 369 aas and 3 TMSs
  Example: TRAML1 of Homo sapiens
  Protein: TRAM1L1 (Q8N609) - Translocating chain-associated membrane protein 1-like 1 - Homo sapiens (Human) - 8 TMS - Endoplasmic reticulum membrane / Multi-pass membrane protein

Translocating chain-associated membrane protein 2, TRAM2, of 370 aas and 3 TMSs. It interacts with SERCA2b (Stefanovic et al. 2004). TRAM2 , a membrane protein containing a putative ceramide-interacting domain. It plays a role in membrane insertion of integral membrane proteins, influencing their topologies (Chen et al. 2016).
  Example: TRAM2 of Homo sapiens
  Protein: TRAM2 (Q15035) - Translocating chain-associated membrane protein 2 - Homo sapiens (Human) - 7 TMS - Membrane / Multi-pass membrane protein

Together, these records describe The 6-7 TMS TRAM-LAG (TRAM-LAG) Family (TC 9.B.311).